Hsp90 and Physiological Stress Are Linked to Autonomous Transposon Mobility and Heritable Genetic Change in Nematodes
Hsp90 and Physiological Stress Are Linked to Autonomous Transposon Mobility and Heritable Genetic Change in Nematodes. Calen P. Ryan, et al. Genome Biol Evol. 2016 Dec;8(12):3794-3805. PMC5521727, F1

Pathway of the 90-kilodalton heat-shock protein (Hsp90) cellular stress response. Hsp90 expression increases in response to environmental stress, which perturbs protein form and function (protein homeostasis), including proteins involved in genomic DNA repair (e.g., DNA Pol-η), transcriptional activity (PPARα/β), chromosome integrity, and epigenetic regulation (e.g., histone acetyltransferase, SmyD). Hsp90, along with the cochaperone Shutdown (Shu) is also necessary for loading of piwi-interacting RNAs (piRNAs) onto the PIWI protein complex. The PIWI/piRNA pathway can silence transposable elements (TEs) transcriptionally (left), through histone methylation (Me) or other modifications to histones (H), or post-transcriptionally (right), through RNA-interference-mediated targeting of TE transposase RNAs. Genomic DNA (gray), TE DNA/RNA (red), and piRNA (purple) are also shown.

Possible Homo sapiens genes, matched automatically to the figure's text: TES, POLN, PPARA
